# Plcd1, phospholipase C, delta 1 (Mus musculus)

Lipid-related gene in the LIPID MAPS Proteome Database (LMP002929). Gene ID 18799. UniProt Q8R3B1.

Synonyms: AW212592; C79986
Map Location: 9 F3 9
Catalytic Activity: 1-phosphatidyl-1D-myo-inositol 4,5- bisphosphate + H(2)O = 1D-myo-inositol 1,4,5-trisphosphate + diacylglycerol.
Cofactor: Name=Ca(2+); Xref=ChEBI:CHEBI:29108; Evidence={ECO:0000250}; Note=Binds 3 Ca(2+) ions per subunit. Two of the Ca(2+) ions are bound to the C2 domain. {ECO:0000250};
Disruption Phenotype: Mice lacking Plcd1 and Plcd3 die between 11.5 and 13.5 dpc. They exhibit severe disruption of the normal labyrinth architecture in the placenta and decreased placental vascularization, as well as abnormal proliferation and apoptosis of trophoblasts in the labyrinth area. Furthermore, Plcd1 and Plcd3 double knockout embryos supplied with a normal placenta by the tetraploid aggregation method survive beyond 14.5 dpc, indicating that the embryonic lethality is caused by a defect in trophoblasts. {ECO:0000269 PubMed:16314520}.
Function: The production of the second messenger molecules diacylglycerol (DAG) and inositol 1,4,5-trisphosphate (IP3) is mediated by activated phosphatidylinositol-specific phospholipase C enzymes. Essential for trophoblast and placental development. {ECO:0000269 PubMed:16314520}.
Similarity: Contains 1 C2 domain. {ECO:0000255 PROSITE- ProRule:PRU00041}.
Similarity: Contains 1 PH domain. {ECO:0000255 PROSITE- ProRule:PRU00145}.
Similarity: Contains 1 PI-PLC X-box domain. {ECO:0000255 PROSITE- ProRule:PRU00270}.
Similarity: Contains 1 PI-PLC Y-box domain. {ECO:0000255 PROSITE- ProRule:PRU00271}.
Similarity: Contains 2 EF-hand domains. {ECO:0000255 PROSITE- ProRule:PRU00448}.
Tissue Specificity: Highly expressed in brain, heart, lung, epididymis and testis. Detected at lower levels in kidney and skeletal muscle. {ECO:0000269 PubMed:10425196}.
KEGG pathways: Calcium signaling pathway; Inositol phosphate metabolism; Inositol phosphate metabolism, PI=> PIP2 => Ins(1,4,5)P3 => Ins(1,3,4,5)P4; Metabolic pathways; Phosphatidylinositol signaling system; Thyroid hormone signaling pathway
BioCyc pathways: D-myo-inositol (1,4,5)-trisphosphate biosynthesis; D-myo-inositol-5-phosphate metabolism; metabolism; phospholipases
Reactome pathways: Inositol phosphate metabolism; Metabolism; Synthesis of IP3 and IP4 in the cytosol
GO function: calcium ion binding (IEA); phosphatidic acid binding (IDA); phosphatidylinositol phosphate binding (IDA); phosphatidylinositol phospholipase C activity (IEA); phosphatidylserine binding (IDA); phospholipase C activity (IDA); signal transducer activity (IEA)
GO process: angiogenesis (IGI); intracellular signal transduction (IEA); labyrinthine layer blood vessel development (IGI); lipid catabolic process (IEA); regulation of cell proliferation (IGI)
GO component: cytoplasm (IDA); cytosol (IDA); extracellular vesicular exosome (IEA)
Domains: 1-phosphatidylinositol 4,5-bisphosphate phosphodiesterase delta-1; C2 domain; EF-Hand 1, calcium-binding site; EF-hand domain; EF-hand domain pair; PLC-like phosphodiesterase, TIM beta/alpha-barrel domain; Phosphoinositide phospholipase C family; Phospholipase C, phosphatidylinositol-specific , X domain; Phospholipase C, phosphatidylinositol-specific, Y domain; Phospholipase C, phosphoinositol-specific, EF-hand-like; Pleckstrin homology domain; Pleckstrin homology-like domain